# N-0385
Type: peptide

Targets:
ST14 transmembrane serine protease matriptase [ST14] (inhibitor, inhibition; pKi 8.6; human)
transmembrane serine protease 2 [TMPRSS2] (inhibitor, inhibition; pIC50 8.7; human; PMID 35344983)